EC 2.4.1.253, baicalein 7-O-glucuronosyltransferase (SABIO-RK enzyme)
Other names: UDP-D-glucuronate:5,6,7-trihydroxyflavone 7-O-glucuronosyltransferase; UBGAT
Class: Transferases > Glycosyltransferases > Hexosyltransferases

Reactions measured:
- Baicalein + UDP-D-glucuronate <-> UDP + Baicalin
- Scutellarein + UDP-D-glucuronate <-> UDP + Scutellarin
- Wogonin + UDP-D-glucuronate <-> UDP + Oroxindin